Pathway figure: An Atypical Riboflavin Pathway Is Essential for Brucella abortus Virulence
Paper: An Atypical Riboflavin Pathway Is Essential for Brucella abortus Virulence. Hernán Ruy Bonomi, et al. PLoS One. 2010;5(2):e9435. PMC2828483, F1
Text mining of the figure suggests these Homo sapiens genes: MTG1, HMOX1, FMN1, BRCA2, FANCD2, PSEN1

Caption: 5-amino-6-ribitylaminouracil (A) and 3,4-dihydroxy-2-butanone-4-phosphate (B) are condensed to give 6,7-dimethyl-8-ribityllumazine (lumazine) (C) by lumazine synthase (LS) during the penultimate step of the riboflavin biosynthesis. Riboflavin (D) is finally synthesized by riboflavin synthase (RS) which condensates two molecules of lumazine to yield one molecule of riboflavin and recycle one molecule of 5-amino-6-ribitylaminouracil into the pathway. B. abortus has two LSs, RibH1 and RibH2 which are Type-I and Type-II LSs respectively.
